GW 1929
Mus musculus, Comparative Toxicogenomics Database, MeSH C120099

GW 1929 results in increased phosphorylation of protein:
- Mapk1, Mapk3 (PMID 12083801)

GW 1929 results in increased expression of mRNA:
- Pparg (PMID 20516370)

GW 1929 results in increased activity of protein:
- Raf1 (PMID 12083801)

Interactions in context:
- GW 1929 inhibits the reaction [tetrabromobisphenol A results in increased activity of CASP3 protein] (PMID 24132472)
- GW 1929 inhibits the reaction [IFNG protein results in increased expression of IRF1 mRNA] (PMID 12847270)
- GW 1929 inhibits the reaction [IFNG protein results in increased expression of NOS2 mRNA] (PMID 12847270)
- GW 1929 inhibits the reaction [[IFNG protein results in increased expression of NOS2 protein] which results in increased chemical synthesis of Nitric Oxide] (PMID 12847270)
- 2-(2-amino-3-methoxyphenyl)-4H-1-benzopyran-4-one inhibits the reaction [GW 1929 results in increased phosphorylation of MAPK1 protein] (PMID 12083801)
- Glutathione inhibits the reaction [GW 1929 results in increased phosphorylation of MAPK1 protein] (PMID 12083801)
- 2-(2-amino-3-methoxyphenyl)-4H-1-benzopyran-4-one inhibits the reaction [GW 1929 results in increased phosphorylation of MAPK3 protein] (PMID 12083801)
- Glutathione inhibits the reaction [GW 1929 results in increased phosphorylation of MAPK3 protein] (PMID 12083801)
- 4-chloro-N-(2-((5-trifluoromethyl-2-pyridyl)sulfonyl)ethyl)benzamide inhibits the reaction [GW 1929 results in increased expression of PPARG mRNA] (PMID 20516370)
- GW 1929 binds to and results in increased activity of PPARG protein (PMID 12847270, 18292206)
- GW 1929 inhibits the reaction [PPARG protein affects the reaction [Lipopolysaccharides results in increased abundance of Nitric Oxide]] (PMID 12847270)
- GW 1929 inhibits the reaction [tetrabromobisphenol A results in decreased expression of PPARG protein] (PMID 24132472)

Effects on cell and tissue processes:
- GW 1929 inhibits the reaction [tetrabromobisphenol A results in increased apoptotic process], in Neurons, Cells, Cultured (PMID 24132472)
- GW 1929 inhibits the reaction [tetrabromobisphenol A results in increased lactate dehydrogenase activity], in Neurons, Cells, Cultured (PMID 24132472)
- [Dexamethasone co-treated with 1-Methyl-3-isobutylxanthine co-treated with INS protein co-treated with GW 1929] results in increased positive regulation of fat cell differentiation, in Mesenchymal Stem Cells, Cell Line, Tumor (PMID 30577593)
- puag-haad inhibits the reaction [[Dexamethasone co-treated with 1-Methyl-3-isobutylxanthine co-treated with INS protein co-treated with GW 1929] results in increased positive regulation of fat cell differentiation], in Mesenchymal Stem Cells, Cell Line, Tumor (PMID 30577593)
